CD300E (Homo sapiens): relations recorded in Comparative Toxicogenomics Database

CD300E is affected by benzo[a]pyrene [PMID 27901495]; cadmium atom [PMID 35301059]; triclosan [PMID 30510588].